Minocromil (USAN/INN)
KEGG drug D05044

[Properties]
  Formula: C18H16N2O6
  Exact mass: 356.1008
  Mol weight: 356.33

[Efficacy]
  Antiallergic (prophylactic)

[Comment]
  Cromoglicic acid derivative

[Cross-references]
  CAS: 85118-44-1
  PubChem: 47206771
  ChEBI: 188686
  LigandBox: D05044
  J-GLOBAL: J32.859F
